iBsu1103 (BioModels MODEL2408030002): Cofactors, Vitamins, Prosthetic Groups, Pigments (part 1 of 2)
Organism: an unnamed organism
149 reactions and 159 genes.

1. Chorismate hydroxymutase (rxn01258), EC 5.4.4.2
   Chorismate_C10H8O6 ⇌ Isochorismate_C10H8O6  (cytosol)
   Genes: (MUY_03377) or (MUY_04037)

2. rxn04454, EC 4.2.99.21
   Isochorismate_C10H8O6 → Pyruvate_C3H3O3 + Salicylate_C7H5O3  (cytosol)
   Genes: MUY_01608

3. 1-Deoxy-D-xylulose-5-phosphate pyruvate-lyase (carboxylating) (rxn03909), EC 2.2.1.7
   Pyruvate_C3H3O3 + H+_H + D Glyceraldehyde 3 phosphate → CO2_CO2 + 1 Deoxy D xylulose 5 phosphate  (cytosol)
   Genes: MUY_02669

4. Uroporphyrinogen-III carboxy-lyase (rxn02288), EC 4.1.1.37
   4 H+_H + Uroporphyrinogen III ⇌ 4 CO2_CO2 + Coproporphyrinogen III  (cytosol)
   Genes: MUY_01137

5. 7,8-Diaminononanoate:carbon-dioxide cyclo-ligase (rxn02277), EC 6.3.3.3
   ATP_C10H13N5O13P3 + CO2_CO2 + 7,8 Diaminononanoate → ADP_C10H13N5O10P2 + Orthophosphate_HO4P + 3 H+_H + Dethiobiotin_C10H17N2O3  (cytosol)
   Genes: MUY_00809

6. 2-(Formamido)-N1-(5-phosphoribosyl)acetamidine cyclo-ligase (rxn02937), EC 6.3.3.1
   ATP_C10H13N5O13P3 + 2 (Formamido) N1 (5' phosphoribosyl)acetamidine ⇌ ADP_C10H13N5O10P2 + Orthophosphate_HO4P + H+_H + Aminoimidazole ribotide  (cytosol)
   Genes: MUY_00744

7. Formate:tetrahydrofolate ligase (ADP-forming) (rxn00690), EC 6.3.4.3
   ATP_C10H13N5O13P3 + Formate_CHO2 + Tetrahydrofolate_C19H21N7O6 ⇌ ADP_C10H13N5O10P2 + Orthophosphate_HO4P + 10 Formyltetrahydrofolate  (cytosol)
   Genes: (MUY_02672) or (MUY_02392)

8. 10-Formyltetrahydrofolate amidohydrolase (rxn00691), EC 3.5.1.10
   H2O_H2O + 10 Formyltetrahydrofolate → Formate_CHO2 + H+_H + Tetrahydrofolate_C19H21N7O6  (cytosol)
   Genes: MUY_01477

9. nitric oxide, NADPH2:oxygen oxidoreductase (rxn03991), EC 1.14.12.17
   NADPH_C21H27N7O17P3 + 2 Oxygen_O2 + 2 Nitric oxide NO ⇌ NADP+_C21H26N7O17P3 + H+_H + 2 Nitrate_NO3  (cytosol)
   Genes: MUY_01037

10. S-Adenosyl-L-methionine:uroporphyrin-III C-methyltransferase (rxn02056), EC 4.99.1.4
   2 H+_H + Siroheme_C42H36FeN4O16 ⇌ Sirohydrochlorin_C42H38N4O16 + Fe2+_Fe  (cytosol)
   Genes: MUY_01793

11. Protoporphyrin ferro-lyase (rxn00224), EC 4.99.1.1
   Protoporphyrin_C34H32N4O4 + Fe2+_Fe ⇌ Heme_C34H30FeN4O4 + 2 H+_H  (cytosol)
   Genes: MUY_01138

12. (S)-Dihydroorotate amidohydrolase (rxn01465), EC 3.5.2.3
   H2O_H2O + (S) Dihydroorotate ⇌ H+_H + N Carbamoyl L aspartate  (cytosol)
   Genes: MUY_01780

13. FMNH2:NADP+ oxidoreductase (rxn03975), EC 1.5.1.29
   NADPH_C21H27N7O17P3 + FMN_C17H20N4O9P + H+_H → NADP+_C21H26N7O17P3 + flavin_mononucleotide reduced_C17H22N4O9P  (cytosol)
   Genes: (MUY_04163) or (MUY_00856) or (MUY_02051) or (MUY_02333)

14. NAD kinase (dATP) (rxn10057), EC 2.7.1.23
   NAD+_C21H26N7O14P2 + dATP_C10H13N5O12P3 ⇌ NADP+_C21H26N7O17P3 + dADP_C10H13N5O9P2  (cytosol)
   Genes: MUY_01319

15. NAD kinase (dTTP) (rxn10060), EC 2.7.1.23
   NAD+_C21H26N7O14P2 + dTTP_C10H14N2O14P3 ⇌ NADP+_C21H26N7O17P3 + dTDP_C10H14N2O11P2  (cytosol)
   Genes: MUY_01319

16. 5-methyltetrahydrofolate:NADP+ oxidoreductase (rxn00910), EC 1.5.1.20
   NADP+_C21H26N7O17P3 + 5 Methyltetrahydrofolate ⇌ NADPH_C21H27N7O17P3 + H+_H + 5,10 Methylenetetrahydrofolate  (cytosol)
   Genes: MUY_01248

17. N-[(R)-4'-Phosphopantothenoyl]-L-cysteine carboxy-lyase (rxn02341), EC 4.1.1.36
   H+_H + (R) 4' Phosphopantothenoyl L cysteine → CO2_CO2 + Pantetheine 4' phosphate  (cytosol)
   Genes: MUY_01801

18. coproporphyrinogen-III:S-adenosyl-L-methionine (rxn04704), EC 1.3.99.22
   2 S Adenosyl L methionine + Coproporphyrinogen III ⇌ 2 CO2_CO2 + 2 L Methionine + Protoporphyrinogen IX + 2 5' Deoxyadenosine  (cytosol)
   Genes: (MUY_02815) or (MUY_01104)

19. Protoporphyrinogen-IX:oxygen oxidoreductase (rxn02304), EC 1.3.3.4
   3 Oxygen_O2 + 2 Protoporphyrinogen IX ⇌ 6 H2O_H2O + 2 Protoporphyrin_C34H32N4O4  (cytosol)
   Genes: MUY_01139

20. Heme O synthase (rxn08707), EC 2.5.1.-
   H2O_H2O + Heme_C34H30FeN4O4 + trans,trans Farnesyl diphosphate ⇌ Pyrophosphate_H2O7P2 + Heme O  (cytosol)
   Genes: MUY_01712

21. Heme A synthase (rxn10048)
   Oxygen_O2 + Heme O ⇌ H2O_H2O + Heme A  (cytosol)
   Genes: MUY_01711

22. D-alanine:oxygen oxidoreductase (deaminating) (rxn04092), EC 1.4.3.3
   H2O_H2O + Oxygen_O2 + D Alanine → NH3_H4N + Pyruvate_C3H3O3 + H2O2_H2O2  (cytosol)
   Genes: MUY_03567

23. Deamino-NAD+:ammonia ligase (AMP-forming) (rxn00138), EC 6.3.1.5
   ATP_C10H13N5O13P3 + NH3_H4N + Deamino NAD+ → NAD+_C21H26N7O14P2 + Pyrophosphate_H2O7P2 + AMP_C10H13N5O7P  (cytosol)
   Genes: MUY_00344

24. ATP:2-amino-4-hydroxy-6-hydroxymethyl-7,8-dihydropteridine (rxn02503), EC 2.7.6.3
   ATP_C10H13N5O13P3 + 2 Amino 4 hydroxy 6 hydroxymethyl 7,8 dihydropteridine ⇌ AMP_C10H13N5O7P + 2 Amino 7,8 dihydro 4 hydroxy 6 (diphosphooxymethyl)pteridine  (cytosol)
   Genes: MUY_00085

25. 2-Amino-4-hydroxy-6-hydroxymethyl-7,8-dihydropteridine- (rxn02201), EC 2.5.1.15
   4 Aminobenzoate + 2 Amino 7,8 dihydro 4 hydroxy 6 (diphosphooxymethyl)pteridine → Pyrophosphate_H2O7P2 + Dihydropteroate_C14H13N6O3  (cytosol)
   Genes: MUY_00083

26. 2-Amino-4-hydroxy-6-hydroxymethyl-7,8-dihydropteridine:4- (rxn02200), EC 2.5.1.15
   4 Aminobenzoate + 2 Amino 4 hydroxy 6 hydroxymethyl 7,8 dihydropteridine ⇌ H2O_H2O + Dihydropteroate_C14H13N6O3  (cytosol)
   Genes: MUY_00083

27. 7,8-dihydropteroate:L-glutamate ligase (ADP-forming) (rxn01603), EC 6.3.2.12
   ATP_C10H13N5O13P3 + L Glutamate + Dihydropteroate_C14H13N6O3 → ADP_C10H13N5O10P2 + Orthophosphate_HO4P + H+_H + Dihydrofolate_C19H19N7O6  (cytosol)
   Genes: MUY_03076

28. ATP: 4-(Cytidine 5'-diphospho)-2-C-methyl-D-erythritol (rxn03908), EC 2.7.1.148
   ATP_C10H13N5O13P3 + 4 (Cytidine 5' diphospho) 2 C methyl D erythritol ⇌ ADP_C10H13N5O10P2 + 2 Phospho 4 (cytidine 5' diphospho) 2 C methyl D erythritol  (cytosol)
   Genes: MUY_00052

29. 2-Phospho-4-(cytidine 5'-diphospho)-2-C-methyl-D-erythritol (rxn03910), EC 4.6.1.12
   2 Phospho 4 (cytidine 5' diphospho) 2 C methyl D erythritol ⇌ CMP_C9H13N3O8P + 2 C Methyl D erythritol 2,4 cyclodiphosphate  (cytosol)
   Genes: MUY_00098

30. (E)-4-hydroxy-3-methylbut-2-en-1-yl-diphosphate:protein-disulfide (rxn06991), EC 1.17.4.3
   2 C Methyl D erythritol 2,4 cyclodiphosphate + Protein dithiol → H2O_H2O + 1 Hydroxy 2 methyl 2 butenyl 4 diphosphate + Protein disulfide  (cytosol)
   Genes: MUY_02755

31. isopentenyl-diphosphate:NAD(P)+ oxidoreductase (rxn04113), EC 1.17.1.2
   NADPH_C21H27N7O17P3 + H+_H + 1 Hydroxy 2 methyl 2 butenyl 4 diphosphate → H2O_H2O + NADP+_C21H26N7O17P3 + Isopentenyl diphosphate  (cytosol)
   Genes: MUY_02767

32. nucleoside-triphosphatase (XTP) (rxn09012), EC 3.6.1.15
   H2O_H2O + XTP_C10H12N4O15P3 → Orthophosphate_HO4P + H+_H + XDP_C10H12N4O12P2  (cytosol)
   Genes: MUY_03122

33. 6,7-Dimethyl-8-(1-D-ribityl)lumazine:6,7-dimethyl-8-(1-D-ribityl) (rxn03080), EC 2.5.1.9
   4 (1 D Ribitylamino) 5 amino 2,6 dihydroxypyrimidine + 3,4 Dihydroxy 2 buta 4 phosphate ⇌ 2 H2O_H2O + Orthophosphate_HO4P + H+_H + 6,7 Dimethyl 8 (1 D ribityl)lumazine  (cytosol)
   Genes: MUY_02538

34. 6,7-Dimethyl-8-(1-D-ribityl)lumazine:6,7-dimethyl-8-(1-D-ribityl) (rxn00048), EC 2.5.1.9
   2 6,7 Dimethyl 8 (1 D ribityl)lumazine → Riboflavin_C17H20N4O6 + 4 (1 D Ribitylamino) 5 amino 2,6 dihydroxypyrimidine  (cytosol)
   Genes: (MUY_02540) or (MUY_02537)

35. reduced-riboflavin:NADP+ oxidoreductase (rxn03976), EC 1.5.1.30
   NADPH_C21H27N7O17P3 + H+_H + Riboflavin_C17H20N4O6 → NADP+_C21H26N7O17P3 + Reduced riboflavin  (cytosol)
   Genes: (MUY_04163) or (MUY_00856) or (MUY_00447) or (MUY_02051) or (MUY_02333)

36. 5-amino-6-(5-phosphoribitylamino)uracil:NADP+ 1'-oxidoreductase (rxn02474), EC 1.1.1.193
   NADP+_C21H26N7O17P3 + 5 Amino 6 (5' phosphoribitylamino)uracil ⇌ NADPH_C21H27N7O17P3 + H+_H + 5 Amino 6 (5' phosphoribosylamino)uracil  (cytosol)
   Genes: MUY_02541

37. S-Adenosyl-L-methionine:uroporphyrin-III C-methyltransferase (rxn02287), EC 2.1.1.107
   2 S Adenosyl L methionine + Uroporphyrinogen III ⇌ 2 S Adenosyl L homocysteine + 2 H+_H + Precorrin 2  (cytosol)
   Genes: (MUY_00463) or (MUY_01792)

38. S-Adenosyl-L-homocysteine homocysteinylribohydrolase (rxn00143), EC 3.2.2.9
   H2O_H2O + S Adenosyl L homocysteine ⇌ Adenine_C5H5N5 + S Ribosyl L homocysteine  (cytosol)
   Genes: MUY_02992

39. 2-Oxoglutarate carboxy-lyase (rxn00203), EC 4.1.1.71
   2 Oxoglutarate + H+_H → CO2_CO2 + Succinate semialdehyde  (cytosol)
   Genes: MUY_03376

40. L-glutamate-semialdehyde: NADP+ (rxn06591), EC 1.2.1.70
   NADPH_C21H27N7O17P3 + H+_H + L Glutamyl tRNA(Glu) ⇌ NADP+_C21H26N7O17P3 + (S) 4 Amino 5 oxopentanoate + tRNA(Glu)_C10H12N5O3R  (cytosol)
   Genes: MUY_03087

41. (S)-4-Amino-5-oxopentanoate 4,5-aminomutase (rxn01629), EC 5.4.3.8
   5 Aminolevulinate ⇌ (S) 4 Amino 5 oxopentanoate  (cytosol)
   Genes: (MUY_03082) or (MUY_00944)

42. NAD kinase (GTP) (rxn10056), EC 2.7.1.23
   NAD+_C21H26N7O14P2 + GTP_C10H13N5O14P3 ⇌ NADP+_C21H26N7O17P3 + GDP_C10H13N5O11P2  (cytosol)
   Genes: MUY_01319

43. NADPH:6,7-dihydropteridine oxidoreductase (rxn01314), EC 1.5.1.34
   NADPH_C21H27N7O17P3 + H+_H + Dihydrobiopterin_C9H13N5O3 ⇌ NADP+_C21H26N7O17P3 + Tetrahydrobiopterin_C9H15N5O3  (cytosol)
   Genes: (MUY_00856) or (MUY_02051) or (MUY_02333)

44. 5,6,7,8-tetrahydropteridine:NADPH+ oxidoreductase (rxn05088), EC 1.5.1.34
   NADP+_C21H26N7O17P3 + Tetrahydropteridine_C6H8N4 ⇌ NADPH_C21H27N7O17P3 + H+_H + Dihydropteridine_C6H6N4  (cytosol)
   Genes: (MUY_00856) or (MUY_02051) or (MUY_02333)

45. ammonium-hydroxide:NAD(P)+ oxidoreductase (rxn00569), EC 1.7.1.4
   3 NADPH_C21H27N7O17P3 + 5 H+_H + Nitrite_NO2 → 2 H2O_H2O + 3 NADP+_C21H26N7O17P3 + NH3_H4N  (cytosol)
   Genes: MUY_00462 and MUY_00461 and MUY_00460 and MUY_00459

46. NG,NG-Dimethyl-L-arginine dimethylamidohydrolase (rxn01819), EC 3.5.3.18
   H2O_H2O + NG,NG Dimethyl L arginine → L Citrulline + Dimethylamine_C2H8N  (cytosol)
   Genes: MUY_01467

47. L-Arginine,NADPH:oxygen oxidoreductase (nitric-oxide-forming) (rxn00399), EC 1.14.13.39
   NADPH_C21H27N7O17P3 + 3 Oxygen_O2 + 2 L Arginine ⇌ 2 H2O_H2O + NADP+_C21H26N7O17P3 + H+_H + 2 L Citrulline + 2 Nitric oxide NO  (cytosol)
   Genes: MUY_00826

48. myo-Inositol-hexakisphosphate 3-phosphohydrolase (rxn02417), EC 3.1.3.8
   H2O_H2O + myo Inositol hexakisphosphate → Orthophosphate_HO4P + H+_H + D myo Inositol 1,2,4,5,6 pentakisphosphate  (cytosol)
   Genes: MUY_00425

49. 2,3-dihydro-2,3-dihydroxybenzoate:NAD+ oxidoreductase (rxn01094), EC 1.3.1.28
   NAD+_C21H26N7O14P2 + 2,3 Dihydro 2,3 dihydroxybenzoate ⇌ NADH_C21H27N7O14P2 + H+_H + 2,3 Dihydroxybenzoate  (cytosol)
   Genes: MUY_04038

50. ATP:2,3-dihydroxybenzoate adenylyltransferase (rxn01093), EC 2.7.7.58
   ATP_C10H13N5O13P3 + H+_H + 2,3 Dihydroxybenzoate ⇌ Pyrophosphate_H2O7P2 + (2,3 Dihydroxybenzoyl)adenylate  (cytosol)
   Genes: MUY_04036

51. ATP:nicotinamide-nucleotide adenylyltransferase (rxn00105), EC 2.7.7.1
   ATP_C10H13N5O13P3 + Nicotinamide D ribonucleotide ⇌ NAD+_C21H26N7O14P2 + Pyrophosphate_H2O7P2  (cytosol)
   Genes: MUY_02830

52. nitric oxide, NAD(P)H2:oxygen oxidoreductase (rxn03990), EC 1.14.12.17
   NADH_C21H27N7O14P2 + 2 Oxygen_O2 + 2 Nitric oxide NO ⇌ NAD+_C21H26N7O14P2 + H+_H + 2 Nitrate_NO3  (cytosol)
   Genes: MUY_01037

53. Nicotinate D-ribonucleotide:pyrophosphate phosphoribosyltransferase (rxn01265), EC 2.4.2.11
   Pyrophosphate_H2O7P2 + Nicotinate D ribonucleotide ⇌ H+_H + 5 Phospho alpha D ribose 1 diphosphate + Nicotinate_C6H4NO2  (cytosol)
   Genes: MUY_03484

54. rxn07585, EC 2.7.7.63
   Lipoyl AMP + Apoprotein_H3NR ⇌ AMP_C10H13N5O7P + H+_H + Protein N6 (lipoyl)lysine  (cytosol)
   Genes: MUY_02696

55. ATP:thiamin pyrophosphotransferase (rxn00440), EC 2.7.6.2
   ATP_C10H13N5O13P3 + Thiamin_C12H17N4OS ⇌ AMP_C10H13N5O7P + Thiamin diphosphate  (cytosol)
   Genes: MUY_01811

56. ATP:thiamin-phosphate phosphotransferase (rxn00438), EC 2.7.4.16
   ATP_C10H13N5O13P3 + Thiamin monophosphate ⇌ ADP_C10H13N5O10P2 + Thiamin diphosphate  (cytosol)
   Genes: MUY_00580

57. ATP:pantothenate 4'-phosphotransferase (rxn12510), EC 2.7.1.33
   ATP_C10H13N5O13P3 + Pantothenate_C9H16NO5 ⇌ ADP_C10H13N5O10P2 + D 4' Phosphopantothenate  (cytosol)
   Genes: (MUY_02607) or (MUY_00076)

58. phosphopantothenate-cysteine ligase (rxn09177), EC 6.3.2.5
   CTP_C9H13N3O14P3 + L Cysteine + D 4' Phosphopantothenate → Pyrophosphate_H2O7P2 + CMP_C9H13N3O8P + (R) 4' Phosphopantothenoyl L cysteine  (cytosol)
   Genes: MUY_01801

59. ATP:nicotinamide-nucleotide adenylyltransferase (rxn02155), EC 2.7.7.1
   ATP_C10H13N5O13P3 + Nicotinate D ribonucleotide ⇌ Pyrophosphate_H2O7P2 + Deamino NAD+  (cytosol)
   Genes: MUY_02830

60. 2-Methyl-4-amino-5-hydroxymethylpyrimidine-diphosphate:4-methyl-5- (rxn02305), EC 2.5.1.3
   H+_H + 4 Methyl 5 (2 phosphoethyl) thiazole + 2 Methyl 4 amino 5 hydroxymethylpyrimidine diphosphate ⇌ Pyrophosphate_H2O7P2 + Thiamin monophosphate  (cytosol)
   Genes: (MUY_04196) or (MUY_01324) or (MUY_00967)

61. ATP:pantetheine-4'-phosphate adenylyltransferase (rxn02175), EC 2.7.7.3
   ATP_C10H13N5O13P3 + Pantetheine 4' phosphate ⇌ Pyrophosphate_H2O7P2 + Dephospho CoA  (cytosol)
   Genes: MUY_01727

62. ATP:dephospho-CoA 3'-phosphotransferase (rxn00100), EC 2.7.1.24
   ATP_C10H13N5O13P3 + Dephospho CoA → ADP_C10H13N5O10P2 + CoA_C21H33N7O16P3S  (cytosol)
   Genes: MUY_03197

63. biotin-carboxyl-carrier-protein:carbon-dioxide ligase (ADP-forming) (rxn06672), EC 6.3.4.14
   ATP_C10H13N5O13P3 + HCO3 + Holo ⇌ ADP_C10H13N5O10P2 + Orthophosphate_HO4P + H+_H + Carboxybiotin carboxyl carrier protein  (cytosol)
   Genes: MUY_02676 and MUY_02675 and MUY_02447

64. ATP:NAD+ 2'-phosphotransferase (rxn00077), EC 2.7.1.23
   ATP_C10H13N5O13P3 + NAD+_C21H26N7O14P2 ⇌ NADP+_C21H26N7O17P3 + ADP_C10H13N5O10P2  (cytosol)
   Genes: MUY_01319

65. ATP:4-methyl-5-(2-hydroxyethyl)-thiazole 2-phosphotransferase (rxn03075), EC 2.7.1.50
   ATP_C10H13N5O13P3 + 5 (2 Hydroxyethyl) 4 methylthiazole ⇌ ADP_C10H13N5O10P2 + 4 Methyl 5 (2 phosphoethyl) thiazole  (cytosol)
   Genes: MUY_04197

66. ATP:4-amino-2-methyl-5-phosphomethylpyrimidine phosphotransferase (rxn03108), EC 2.7.4.7
   ATP_C10H13N5O13P3 + 4 Amino 2 methyl 5 phosphomethylpyrimidine ⇌ ADP_C10H13N5O10P2 + 2 Methyl 4 amino 5 hydroxymethylpyrimidine diphosphate  (cytosol)
   Genes: (MUY_01328) or (MUY_04153)

67. ATP:riboflavin 5'-phosphotransferase (rxn00392), EC 2.7.1.26
   ATP_C10H13N5O13P3 + Riboflavin_C17H20N4O6 ⇌ ADP_C10H13N5O10P2 + FMN_C17H20N4O9P  (cytosol)
   Genes: MUY_01904

68. ATP:FMN adenylyltransferase (rxn00122), EC 2.7.7.2
   ATP_C10H13N5O13P3 + FMN_C17H20N4O9P → Pyrophosphate_H2O7P2 + FAD_C27H31N9O15P2  (cytosol)
   Genes: MUY_01904

69. choline dehydrogenase (FAD-dependent) (rxn10062), EC 1.1.99.1
   FAD_C27H31N9O15P2 + Choline_C5H14NO ⇌ Betaine aldehyde + FADH2_C27H33N9O15P2  (cytosol)
   Genes: MUY_03399

70. Pyrophosphate phosphohydrolase (rxn00001), EC 3.6.1.1
   H2O_H2O + Pyrophosphate_H2O7P2 → 2 Orthophosphate_HO4P + 2 H+_H  (cytosol)
   Genes: (MUY_04017) or (MUY_03876)

71. arsenate reductase (rxn08171), EC 1.20.4.1
   2 Glutathione_C10H16N3O6S + 2 H+_H + Arsenic acid ⇌ H2O_H2O + Glutathione disulfide + Arsenite_H3O3As  (cytosol)
   Genes: (MUY_01300) or (MUY_02723) or (MUY_02160) or (MUY_03589)

72. rxn05023, EC 3.1.2.28
   H2O_H2O + 1,4 Dihydroxy 2 naphthoyl CoA → CoA_C21H33N7O16P3S + H+_H + 1,4 Dihydroxy 2 naphthoate  (cytosol)
   Genes: (MUY_03451) or (MUY_03375)

73. 2-methylpropanoyl-CoA:enzyme N6-(dihydrolipoyl)lysine (rxn01925), EC 2.3.1.168
   Dihydrolipoamide_C8H17NOS2 + 2 Methylpropanoyl CoA ⇌ CoA_C21H33N7O16P3S + S (2 Methylpropanoyl) dihydrolipoamide  (cytosol)
   Genes: MUY_02648

74. fatty-acid--CoA ligase (octadecenoate) (rxn09448), EC 6.2.1.3
   ATP_C10H13N5O13P3 + CoA_C21H33N7O16P3S + H+_H + octadecenoate_C18H33O2 → Pyrophosphate_H2O7P2 + AMP_C10H13N5O7P + Octadecenoyl CoA  (cytosol)
   Genes: (MUY_01150) or (MUY_03141) or (MUY_02182) or (MUY_00273)